MBD4 (methyl-CpG binding domain 4, DNA glycosylase)
Homo sapiens, OmniPath curated transcription factor targets

Targets, with the resources that list them (1):
- CYP27B1 (cytochrome P450 family 27 subfamily B member 1): SIGNOR; PMID 23195996
